MSRB3 (Homo sapiens): relations recorded in Comparative Toxicogenomics Database
This database curates links between chemicals and genes. Its gene-to-gene pairs are inferred by rule, often only because both genes are linked to the same chemical, so the cited papers may not show a direct effect.

MSRB3 has its expression controlled by NOG [PMID 27188386]; TGFB1 [PMID 30165855].
MSRB3 is affected by 17beta-estradiol [PMID 30165855]; 3,4-dichloroaniline [PMID 24172598]; 8-Br-cAMP [PMID 22079614]; CH-223191 [PMID 28655636]; Copper [PMID 20971185]; Dithiothreitol [PMID 16735467]; aflatoxin B1 [PMID 27153756]; bisphenol A [PMID 30951980, 31601247, 36232920]; calcitriol [PMID 21592394]; carbamazepine [PMID 25979313]; cisplatin [PMID 27392435, 27594783]; cobalt dichloride [PMID 19320972]; cyclosporin A [PMID 19770486, 27989131]; diuron [PMID 24172598]; dorsomorphin [PMID 27188386]; entinostat [PMID 26272509, 27188386]; gallic acid [PMID 34408198]; mercury dibromide [PMID 26272509, 27188386]; methylarsonous acid [PMID 24625837]; nickel atom [PMID 25583101, 25979628]; p-chloromercuribenzoic acid [PMID 26272509, 27188386]; paracetamol [PMID 25704631]; sodium arsenite [PMID 34032870]; testosterone [PMID 21592394]; trichostatin A [PMID 24935251, 26272509, 27188386].
MSRB3 is affected by triclosan [PMID 30510588]; urethane [PMID 28818685]; valproic acid [PMID 23179753, 24935251, 25979313, 27188386, 28001369].